Hypothetical signaling pathway for PPARG in the regulation of anxiety
Role of PPARs in Progression of Anxiety: Literature Analysis and Signaling Pathways Reconstruction. Olga I. Rudko, et al. PPAR Res. 2020;2020:8859017. PMC7721491, F5

Hypothetical signaling pathway for PPARG in the regulation of anxiety. Legend in the figure.
